Caption: Chlorophyll synthesis pathway. Up-regulated genes are shown in green squares; down-regulated genes are shown in red squares
Paper: Leaf color variation mechanism of the yellow-to-green mutant ‘ytg-2’ in Phaseolus vulgaris L. Ziyan Wang, et al. Breed Sci. 2025 Jun;75(3). PMC12457786, F7
Pathway figure: Chlorophyll synthesis pathway
